MNXR204551: reaction in the MetaNetX namespace

Reaction: N-desisopropyl-fluvastatin (MNXM1582306) [side 1] = N-desisopropyl-fluvastatin (MNXM1582306) [side 2]
Mass and charge balanced. Transport between compartments.
Compounds:
- N-desisopropyl-fluvastatin (MNXM1582306; vmhM:desfvs), C21H19FNNaO4, charge 0, SMILES O=C([O-])CC(O)CC(O)C=CC1=C(C2=CC=C(F)C=C2)C2=CC=CC=C2N1.[Na+]

The same reaction in each source database:
- VMH DESFVSitr: N-desisopropyl-fluvastatin [cytosol] => N-desisopropyl-fluvastatin [endoplasmic reticulum]
